Curated chemical-gene interactions, Comparative Toxicogenomics Database
Organism: Homo sapiens

Interactions in context:
- the compound results in increased expression of and results in increased activity of NOS2 protein (PMID 19497413)

Compound: S,S'-1,4-phenylene-bis(1,2-ethanediyl)bis-isothiourea (MeSH C118852)
